phentin acetate
Drosophila melanogaster, Comparative Toxicogenomics Database, MeSH C011978

Phentin acetate results in increased expression of mRNA:
- Hsp22 (PMID 16083854)
